ligand gated
Organism: Homo sapiens
Source: Surfaceome, functional category of intercellular communication
Parent category: ion channel

Members (69):
1. CHRNA1, CHRNA10, CHRNA2, CHRNA3, CHRNA4, CHRNA5, CHRNA6, CHRNA7, CHRNA9, CHRNB1, CHRNB2, CHRNB3, CHRNB4, CHRND, CHRNE, CHRNG, GABRA1, GABRA2, GABRA3, GABRA4, GABRA5, GABRA6, GABRB1, GABRB2, GABRB3, GABRD, GABRE, GABRG1, GABRG2, GABRG3, GABRP, GABRQ, GABRR1, GABRR2, GABRR3, GLRA1, GLRA2, GLRA3, GLRB, GRIA1, GRIA2, GRIA3, GRIA4, GRID1, GRID2, GRIK1, GRIK2, GRIK3, GRIK4, GRIK5
2. GRIN1, GRIN2A, GRIN2B, GRIN2C, GRIN2D, GRIN3A, GRIN3B, HTR3A, HTR3B, HTR3C, HTR3D, HTR3E, P2RX1, P2RX2, P2RX3, P2RX4, P2RX6, P2RX7, ZACN